RHEA:34207: 3-O-alpha-D-glucosyl-L-rhamnose phosphorylase

Enzyme classification: EC 2.4.1.282, 3-O-alpha-D-glucosyl-L-rhamnose phosphorylase
Equation: 3-O-alpha-D-glucosyl-L-rhamnose + phosphate = beta-D-glucose 1-phosphate + L-rhamnopyranose
Left side:
- 3-O-alpha-D-glucosyl-L-rhamnose [α-D-Glcp-(1→3)-L-Rhap]: CHEBI:66909; formula C12H22O10, charge 0; SMILES C[C@@H]1OC(O)[C@H](O)[C@H](O[C@H]2O[C@H](CO)[C@@H](O)[C@H](O)[C@H]2O)[C@H]1O
- phosphate [hydrogenphosphate]: CHEBI:43474; formula HO4P, charge -2; SMILES O=P([O-])([O-])O
Right side:
- beta-D-glucose 1-phosphate [β-D-glucose 1-phosphate(2−)]: CHEBI:57684; formula C6H11O9P, charge -2; SMILES O=P([O-])([O-])O[C@@H]1O[C@H](CO)[C@@H](O)[C@H](O)[C@H]1O
- L-rhamnopyranose: CHEBI:62346; formula C6H12O5, charge 0; SMILES C[C@@H]1OC(O)[C@H](O)[C@H](O)[C@H]1O
Reaction SMILES (left to right): C[C@@H]1OC(O)[C@H](O)[C@H](O[C@H]2O[C@H](CO)[C@@H](O)[C@H](O)[C@H]2O)[C@H]1O.O=P([O-])([O-])O>>O=P([O-])([O-])O[C@@H]1O[C@H](CO)[C@@H](O)[C@H](O)[C@H]1O.C[C@@H]1OC(O)[C@H](O)[C@H](O)[C@H]1O
Status: approved, chemically balanced.
Cross-references: KEGG R10098; MetaCyc RXN-13075

Enzymes curated in Swiss-Prot (1 proteins, 1 organisms):
- Lachnoclostridium phytofermentans (strain ATCC 700394 / DSM 18823 / ISDg) (Clostridium phytofermentans): Cphy_1019, 3-O-alpha-D-glucosyl-L-rhamnose phosphorylase (A9KM56; experimental; PMID:22277537)

Literature: PMID:22277537
